Chlorpyrifos
Cnaphalocrocis medinalis, Comparative Toxicogenomics Database, MeSH D004390

Chlorpyrifos results in increased expression of mRNA:
- ABCC2, ABCG1, ABCG4 (PMID 28365766)

Effects on cell and tissue processes:
- [Chlorpyrifos results in increased negative regulation of hydrolase activity] which results in decreased acetylcholinesterase activity, in Sf9 Cells (PMID 27447944)
- Chlorpyrifos results in increased negative regulation of hydrolase activity, in Sf9 Cells (PMID 27447944)
